Ortholog: bifunctional aminoglycoside 6'-N-acetyltransferase / aminoglycoside 2''-phosphotransferase
KEGG ortholog K19883
Symbol: aacA-aphD
EC: 2.3.1.82, 2.7.1.190

Reactions catalysed:
* GTP + Gentamicin C <=> GDP + Gentamicin C 2''-phosphate (R11229)

Functional classification:
* KEGG Orthology (KO) > Brite Hierarchies > Protein families: signaling and cellular processes > Antimicrobial resistance genes
* Enzymes > 2. Transferases > 2.3  Acyltransferases > 2.3.1  Transferring groups other than aminoacyl groups > 2.3.1.82  aminoglycoside 6'-N-acetyltransferase
* Enzymes > 2. Transferases > 2.7  Transferring phosphorus-containing groups > 2.7.1  Phosphotransferases with an alcohol group as acceptor > 2.7.1.190  aminoglycoside 2''-phosphotransferase
* Antimicrobial resistance genes > Gene variants > Aminoglycoside resistance genes > N-Acetyltransferases
* Antimicrobial resistance genes > Gene variants > Aminoglycoside resistance genes > O-Phosphotransferases

Cross-references:
* COG: COG1670
* GO: 0047663

References:
* Ferretti JJ et al. Nucleotide sequence analysis of the gene specifying the bifunctional 6'-aminoglycoside acetyltransferase 2"-aminoglycoside phosphotransferase enzyme in Streptococcus faecalis and identification and cloning of gene regions specifying the two activities. J Bacteriol 167:631-8 (1986) PMID:3015884
